A drug

## Properties
  Formula: C45H73NO16
  Exact mass: 883.4929
  Mol weight: 884.06

## Efficacy
  Antibacterial, Protein biosynthesis inhibitor

## Targets
  50S ribosomal subunit

## Pathways of the targets
  Ribosome (ko03010)

## Interactions
  CYP inhibition: CYP3A4

## Class
  Antibacterial
  DG01551  Macrolide antibiotic
  DG01876  16-Membered ring macrolide antibiotic
  Metabolizing enzyme inhibitor
  DG02852  CYP3A/CYP3A4 inhibitor
  DG01522  CYP3A4 inhibitor

The drug described above: Josamycin propionate (JP19)
KEGG drug D05351
Also called: Josamy (TN)

## Classification
  Anatomical Therapeutic Chemical (ATC) classification > J ANTIINFECTIVES FOR SYSTEMIC USE > J01 ANTIBACTERIALS FOR SYSTEMIC USE > J01F MACROLIDES, LINCOSAMIDES AND STREPTOGRAMINS > J01FA Macrolides > J01FA07 Josamycin
  Drug groups > Antibacterial > DG01551  Macrolide antibiotic > DG01876  16-Membered ring macrolide antibiotic > DG00604  Josamycin
  Drug groups > Metabolizing enzyme inhibitor > DG02852  CYP3A/CYP3A4 inhibitor > DG01522  CYP3A4 inhibitor > DG00604  Josamycin
  Antimicrobials > Antibacterials > Protein biosynthesis inhibitor > Macrolide
  Drugs listed in the Japanese Pharmacopoeia > Chemicals
  Drug metabolizing enzymes and transporters [br08309.html] > Drug metabolizing enzymes
  Prodrugs [br08324.html]

## Comment
  Active form of prodrug: Josamycin
  ATC code: J01FA07
  Chemical structure group: DG00604

## Cross-references
  CAS: 40922-77-8
  PubChem: 47207036
  LigandBox: D05351
  J-GLOBAL: J294.789G
